Curated chemical-gene interactions, Comparative Toxicogenomics Database
Organism: Cricetulus griseus

The compound results in increased phosphorylation of protein:
- H2AX (PMID 24743697)

The compound results in increased expression of protein:
- TP53 (PMID 16598767)

The compound results in increased expression of protein mutant form:
- TP53 (PMID 16598767)

Interactions in context:
- FANCG gene mutant form results in increased susceptibility to the compound (PMID 11751423)
- RAD51C results in decreased susceptibility to the compound (PMID 20471405)
- [Methotrexate results in decreased susceptibility to Methotrexate] inhibits the reaction [the compound results in increased expression of TP53 protein mutant form] (PMID 16598767)

Effects on cell and tissue processes:
- the compound results in decreased cell cycle, in Lung, Fibroblasts, Cell Line (PMID 2492079)

Compound: Mitomycin (MeSH D016685)
